Pathway figure: Harnessing the Benefits of Neuroinflammation: Generation of Macrophages/Microglia with Prominent Remyelinating Properties
Paper: Harnessing the Benefits of Neuroinflammation: Generation of Macrophages/Microglia with Prominent Remyelinating Properties. Manoj Kumar Mishra, et al. J Neurosci. 2021 Apr 14;41(15):3366-3385. PMC8051677, F6
Candidate Homo sapiens genes, from OCR of the figure and alias matching: PDHA1, PCK2, SLC16A3, LDHA, EEF2, IDH2, IDH1, MDH2, PKM, AK2, CS, MDH1, ACLY, IMPDH2, HLA-DRB1, ETFA, ACO2, ARG1, ACAT1, HMGCL, SOD1, TXNDC17, HIBADH, SOD2, PRDX2, GNPDA1, TXNL1, PRDX4, PRDX5, CAT, PRDX1, CTSH, CTSD, GLRX3, CALR, ITGB2, SRXN1, PRDX6, GLRX, CTSS, GSR, LAMP1, CTSB, PRDX3, TXNDC12, GSTM1, DYNC1I2
Candidate Mus musculus genes, from OCR of the figure and alias matching: Pdha1, Pck2, Slc16a3, Ldha, Eef2, da, Idh2, Idh1, Mdh2, Pkm, Ak2, Cs, Mdh1, Acly, Impdh2, Etfa, Aco2, Arg1, Acat1, Hmgcl, Sod1, Txndc17, Hibadh, Sod2, Txn1, Prdx2, Gnpda1, Txnl1, Prdx4, Prdx5, Cat, Prdx1, Ctsh, Ctsd, Glrx3, Calr, Itgb2, Srxn1, Glrx, Ctss, Gsr, Lamp1, Ctsb, Prdx3, Txndc12, Gstm1, Dync1i2, Tubb5, Tubb6

Caption: a, Proteomics workflow. Macrophages were activated for 24 h; then cells were lysed and processed for proteomics (n = 4, for each condition). Data were obtained from LC/MS/MS and were analyzed on MaxQuant. b, Network analysis by STRING (https://string-db.org/) demonstrated the enrichment of molecules involve in tricarboxylic acid (TCA) cycle (red), metabolic pathway (blue), and amino acid biosynthesis (green) in M(LPS/IL4/IL13) group compared with M(IL4/IL13). c, Network analysis revealed the enrichment in antioxidant molecules (red) and proteins involve in glutathione metabolism (blue). d, Further analysis determined increase in proteins involved in phagocytic machinery, such as phagosome formation (red) and lysosome increase (blue). Western blot detected changes to selected proteins are displayed in Extended Data .
